nutlin 3 (part 1 of 5)
Homo sapiens, Comparative Toxicogenomics Database, MeSH C482205

Nutlin 3 results in increased expression of mRNA:
- ABCA1, ABCA12, ACER2, ACTA2, ADAMTS7, ALDH3A1, ALOX5, ANXA13, APOD, AQP11, BCYRN1, BTG2, C22orf23, CD82, CEACAM1, CFHR3, CLCA2, CPM, CRYAB, CSTA, CYFIP2, DOCK8, DPYSL4, DRAXIN, DSC3, DUSP3, EDA2R, GASK1B, ATOSA, FAS, FBXO2, FEZ1, GGT8P, GPR87, GRHL3, HHAT, IFIT3, IGDCC4, INPP5D, INSYN2A, ITGB8, KANK3, KLHDC7A, KLLN, KRT19, MAST4, MICAL2, MR1, NBEAP1, NEFL, NFKBIA, NKAIN4, NSG1, NTN1, NUPR1, PAPPA, PGF, PI4K2A, PIK3IP1, PLD5, PLEKHG1, PRCD, PRODH, PTPRU, RGMA, RINL, RTN4RL1, SESN2, SLC52A1, SMOC1, SPATA18, TCP11L2, TINCR, TMEM63B, TNFRSF10C, TNFSF9, TP53INP1, TP53TG1, TRANK1, TRIM22, DNAI3, YPEL2, YPEL3, ZNF385A (PMID 38460933)
- CDKN1A, DDB1, GDF15, PCNA, TNFRSF10B, TP53I3 (PMID 16439677)
- BAX, MDM2 (PMID 21109480)
- BBC3, ZMAT3 (PMID 16439685)
- EDN1, KITLG (PMID 19098008)
- TP53 (PMID 22260869)

Nutlin 3 results in increased expression of protein:
- BAX, BBC3, CDKN1A, MDM2, PMAIP1 (PMID 16014563)
- EDN1, GADD45A, KITLG (PMID 19098008)
- TP53, TP53I3, ZMAT3 (PMID 16439685)
- TNFRSF10B (PMID 18092340)

Nutlin 3 results in decreased expression of protein:
- ABCB1, ABCC1, ABCC2, BCL2, MDM2 (PMID 35213076)
- BCL2L1 (PMID 21109480)

Nutlin 3 results in increased activity of protein:
- CASP3, CASP7 (PMID 22260869)
- TP53 (PMID 16014563)

Nutlin 3 results in increased expression of:
- BAX, BBC3 (PMID 20422343)

Nutlin 3 results in increased expression of protein modified form:
- MDM2, TP53 (PMID 22044530)

Nutlin 3 results in decreased expression of:
- BCL2 (PMID 20422343)

Nutlin 3 results in decreased expression of mRNA:
- H19 (PMID 25860607)

Nutlin 3 results in increased cleavage of protein:
- PARP1 (PMID 22260869)

Nutlin 3 results in increased stability of protein:
- TP53 (PMID 21205074)

Interactions in context:
- [Dactinomycin co-treated with nutlin 3] results in increased secretion of AAMDC protein (PMID 38460933)
- [Dactinomycin co-treated with nutlin 3] results in increased expression of ABCA12 mRNA (PMID 38460933)
- ABCB1 protein affects the susceptibility to nutlin 3 (PMID 33974899)
- PVT1 protein inhibits the reaction [nutlin 3 results in decreased expression of ABCB1 protein] (PMID 35213076)
- PVT1 protein inhibits the reaction [nutlin 3 results in decreased expression of ABCC1 protein] (PMID 35213076)
- PVT1 protein inhibits the reaction [nutlin 3 results in decreased expression of ABCC2 protein] (PMID 35213076)
- [Dactinomycin co-treated with nutlin 3] results in increased expression of ABCG4 mRNA (PMID 38460933)
- [Dactinomycin co-treated with nutlin 3] results in increased secretion of ABHD14B protein (PMID 38460933)
- [Dactinomycin co-treated with nutlin 3] results in increased expression of ABHD4 mRNA (PMID 38460933)
- [Dactinomycin co-treated with nutlin 3] results in increased secretion of ABI1 protein (PMID 38460933)
- [Dactinomycin co-treated with nutlin 3] results in increased secretion of ACAA1 protein (PMID 38460933)
- [Dactinomycin co-treated with nutlin 3] results in increased expression of and results in increased secretion of ACADVL protein (PMID 38460933)
- [Dactinomycin co-treated with nutlin 3] results in increased secretion of ACAT1 protein (PMID 38460933)
- [Dactinomycin co-treated with nutlin 3] results in increased secretion of ACAT2 protein (PMID 38460933)
- [Dactinomycin co-treated with nutlin 3] results in increased expression of ACER2 mRNA (PMID 38460933)
- [Dactinomycin co-treated with nutlin 3] results in increased expression of ACHE mRNA (PMID 38460933)
- [Dactinomycin co-treated with nutlin 3] results in increased secretion of ACO1 protein (PMID 38460933)
- [Dactinomycin co-treated with nutlin 3] results in increased secretion of ACO2 protein (PMID 38460933)
- [Dactinomycin co-treated with nutlin 3] results in increased secretion of ACOT1 protein (PMID 38460933)
- [Dactinomycin co-treated with nutlin 3] results in increased secretion of ACP1 protein (PMID 38460933)
- [Dactinomycin co-treated with nutlin 3] results in increased expression of ACP5 mRNA (PMID 38460933)
- [Dactinomycin co-treated with nutlin 3] results in increased secretion of ACP5 protein (PMID 38460933)
- [Dactinomycin co-treated with nutlin 3] results in increased expression of ACSL6 mRNA (PMID 38460933)
- [Dactinomycin co-treated with nutlin 3] results in increased secretion of ACTA1 protein (PMID 38460933)
- [Dactinomycin co-treated with nutlin 3] results in increased expression of ACTA2 mRNA (PMID 38460933)
- [Dactinomycin co-treated with nutlin 3] results in increased secretion of ACTR2 protein (PMID 38460933)
- [Dactinomycin co-treated with nutlin 3] results in increased expression of ACY3 mRNA (PMID 38460933)
- [Dactinomycin co-treated with nutlin 3] results in increased expression of ADAMTS7 mRNA (PMID 38460933)
- [Dactinomycin co-treated with nutlin 3] results in increased expression of ADCYAP1R1 mRNA (PMID 38460933)
- [Dactinomycin co-treated with nutlin 3] results in increased secretion of ADH5 protein (PMID 38460933)
- [Dactinomycin co-treated with nutlin 3] results in increased secretion of ADI1 protein (PMID 38460933)
- [Dactinomycin co-treated with nutlin 3] results in increased expression of ADORA2B mRNA (PMID 38460933)
- [Dactinomycin co-treated with nutlin 3] results in increased expression of ADRB2 mRNA (PMID 38460933)
- [Dactinomycin co-treated with nutlin 3] results in increased secretion of ADRM1 protein (PMID 38460933)
- [Dactinomycin co-treated with nutlin 3] results in increased secretion of AHCY protein (PMID 38460933)
- [Dactinomycin co-treated with nutlin 3] results in increased secretion of AHNAK protein (PMID 38460933)
- [Dactinomycin co-treated with nutlin 3] results in increased secretion of AHNAK2 protein (PMID 38460933)
- [Dactinomycin co-treated with nutlin 3] results in increased secretion of AIFM2 protein (PMID 38460933)
- [Dactinomycin co-treated with nutlin 3] results in increased expression of and results in increased secretion of AK1 protein (PMID 38460933)
- [Dactinomycin co-treated with nutlin 3] results in increased secretion of AKR1A1 protein (PMID 38460933)
- [Dactinomycin co-treated with nutlin 3] results in increased secretion of AKR1B10 protein (PMID 38460933)
- [Dactinomycin co-treated with nutlin 3] results in increased secretion of AKR1C2 protein (PMID 38460933)
- [Dactinomycin co-treated with nutlin 3] results in increased secretion of AKR1C3 protein (PMID 38460933)
- [Dactinomycin co-treated with nutlin 3] results in increased expression of AKR1D1 mRNA (PMID 38460933)
- [Dactinomycin co-treated with nutlin 3] results in increased secretion of ALDH18A1 protein (PMID 38460933)
- [Dactinomycin co-treated with nutlin 3] results in increased secretion of ALDH1A1 protein (PMID 38460933)
- [Dactinomycin co-treated with nutlin 3] results in increased secretion of ALDH1A3 protein (PMID 38460933)
- [Dactinomycin co-treated with nutlin 3] results in increased secretion of ALDH1B1 protein (PMID 38460933)
- [Dactinomycin co-treated with nutlin 3] results in increased expression of ALDH1L1 mRNA (PMID 38460933)
- [Dactinomycin co-treated with nutlin 3] results in increased secretion of ALDH3A1 protein (PMID 38460933)
- [Dactinomycin co-treated with nutlin 3] results in increased secretion of ALDH4A1 protein (PMID 38460933)
- [Dactinomycin co-treated with nutlin 3] results in increased expression of and results in increased secretion of ALDH7A1 protein (PMID 38460933)
- [Dactinomycin co-treated with nutlin 3] results in increased expression of ALOX12B mRNA (PMID 38460933)
- [Dactinomycin co-treated with nutlin 3] results in increased expression of ALOX5 mRNA (PMID 38460933)
- [Dactinomycin co-treated with nutlin 3] results in increased expression of ALPL mRNA (PMID 38460933)
- [Dactinomycin co-treated with nutlin 3] results in increased expression of ALPP mRNA (PMID 38460933)
- [Dactinomycin co-treated with nutlin 3] results in increased expression of ALS2CL mRNA (PMID 38460933)
- [Dactinomycin co-treated with nutlin 3] results in increased secretion of ALYREF protein (PMID 38460933)
- [Dactinomycin co-treated with nutlin 3] results in increased expression of AMER1 mRNA (PMID 38460933)
- [Dactinomycin co-treated with nutlin 3] results in increased expression of ANGPT4 mRNA (PMID 38460933)
- [Dactinomycin co-treated with nutlin 3] results in increased expression of ANKRA2 mRNA (PMID 38460933)
- [Dactinomycin co-treated with nutlin 3] results in increased expression of ANKRD20A11P mRNA (PMID 38460933)
- [Dactinomycin co-treated with nutlin 3] results in increased expression of ANKRD20A5P mRNA (PMID 38460933)
- [Dactinomycin co-treated with nutlin 3] results in increased expression of ANKRD65 mRNA (PMID 38460933)
- [Dactinomycin co-treated with nutlin 3] results in increased secretion of ANP32A protein (PMID 38460933)
- [Dactinomycin co-treated with nutlin 3] results in increased secretion of AP1G1 protein (PMID 38460933)
- [Dactinomycin co-treated with nutlin 3] results in increased secretion of AP2A2 protein (PMID 38460933)
- [Dactinomycin co-treated with nutlin 3] results in increased expression of APAF1 mRNA (PMID 38460933)
- [Dactinomycin co-treated with nutlin 3] results in increased expression of APLP1 mRNA (PMID 38460933)
- [Dactinomycin co-treated with nutlin 3] results in increased secretion of APMAP protein (PMID 38460933)
- [Dactinomycin co-treated with nutlin 3] results in increased secretion of APOBEC3C protein (PMID 38460933)
- [Dactinomycin co-treated with nutlin 3] results in increased expression of APOD mRNA (PMID 38460933)
- [Dactinomycin co-treated with nutlin 3] results in increased expression of APOL1 mRNA (PMID 38460933)
- [Dactinomycin co-treated with nutlin 3] results in increased expression of APOL2 mRNA (PMID 38460933)
- [Dactinomycin co-treated with nutlin 3] results in increased expression of APOL2 protein (PMID 38460933)
- [Dactinomycin co-treated with nutlin 3] results in increased expression of APOL3 mRNA (PMID 38460933)
- [Dactinomycin co-treated with nutlin 3] results in increased expression of APOL6 mRNA (PMID 38460933)
- [Dactinomycin co-treated with nutlin 3] results in increased expression of AQP11 mRNA (PMID 38460933)
- [Dactinomycin co-treated with nutlin 3] results in increased expression of AQP3 mRNA (PMID 38460933)
- [Dactinomycin co-treated with nutlin 3] results in increased expression of ARC mRNA (PMID 38460933)
- [Dactinomycin co-treated with nutlin 3] results in increased secretion of ARFIP1 protein (PMID 38460933)
- [Dactinomycin co-treated with nutlin 3] results in increased expression of ARHGAP25 mRNA (PMID 38460933)
- [Dactinomycin co-treated with nutlin 3] results in increased secretion of ARHGDIA protein (PMID 38460933)
- [Dactinomycin co-treated with nutlin 3] results in increased expression of ARID5B mRNA (PMID 38460933)
- [Dactinomycin co-treated with nutlin 3] results in increased secretion of ARL1 protein (PMID 38460933)
- [Dactinomycin co-treated with nutlin 3] results in increased expression of ARL14 mRNA (PMID 38460933)
- [Dactinomycin co-treated with nutlin 3] results in increased secretion of ARL3 protein (PMID 38460933)
- [Dactinomycin co-treated with nutlin 3] results in increased expression of ARL8A mRNA (PMID 38460933)
- [Dactinomycin co-treated with nutlin 3] results in increased secretion of ARL8B protein (PMID 38460933)
- [Dactinomycin co-treated with nutlin 3] results in increased expression of ARMCX1 mRNA (PMID 38460933)
- [Dactinomycin co-treated with nutlin 3] results in increased secretion of ARPC1A protein (PMID 38460933)
- [Dactinomycin co-treated with nutlin 3] results in increased expression of and results in increased secretion of ARSA protein (PMID 38460933)
- [Dactinomycin co-treated with nutlin 3] results in increased expression of ARSA mRNA (PMID 38460933)
- [Dactinomycin co-treated with nutlin 3] results in increased expression of ARVCF mRNA (PMID 38460933)
- [Dactinomycin co-treated with nutlin 3] results in increased expression of ARX mRNA (PMID 38460933)
- [Dactinomycin co-treated with nutlin 3] results in increased expression of ASS1 mRNA (PMID 38460933)
- [Dactinomycin co-treated with nutlin 3] results in increased secretion of ASS1 protein (PMID 38460933)
- [Dactinomycin co-treated with nutlin 3] results in increased expression of ATG16L2 mRNA (PMID 38460933)
- [Dactinomycin co-treated with nutlin 3] results in increased secretion of ATIC protein (PMID 38460933)
- [Dactinomycin co-treated with nutlin 3] results in increased secretion of ATP5F1A protein (PMID 38460933)
- [Dactinomycin co-treated with nutlin 3] results in increased secretion of ATP5F1B protein (PMID 38460933)
- [Dactinomycin co-treated with nutlin 3] results in increased expression of and results in increased secretion of ATP6AP2 protein (PMID 38460933)
- [Dactinomycin co-treated with nutlin 3] results in increased secretion of ATXN7L3B protein (PMID 38460933)
- [Dactinomycin co-treated with nutlin 3] results in increased expression of B3GNT7 mRNA (PMID 38460933)
- [Dactinomycin co-treated with nutlin 3] results in increased secretion of BAG3 protein (PMID 38460933)
- [nutlin 3 co-treated with Bortezomib] results in increased activity of BAK1 protein (PMID 20850924)
- Cisplatin promotes the reaction [nutlin 3 results in increased expression of BAX mRNA] (PMID 21109480)
- [nutlin 3 co-treated with Bortezomib] results in increased activity of BAX protein (PMID 20850924)
- PVT1 protein inhibits the reaction [nutlin 3 results in increased expression of BAX protein modified form] (PMID 35213076)
- TP53 protein promotes the reaction [nutlin 3 results in increased expression of BAX mRNA] (PMID 21109480)
- [Dactinomycin co-treated with nutlin 3] results in increased expression of BBC3 mRNA (PMID 38460933)
- nutlin 3 promotes the reaction [Cisplatin results in increased expression of BBC3 mRNA] (PMID 21109480)
- TP53 protein affects the reaction [nutlin 3 results in increased expression of BBC3 protein] (PMID 16439685)
- [Dactinomycin co-treated with nutlin 3] results in increased secretion of BCCIP protein (PMID 38460933)
- PVT1 protein inhibits the reaction [nutlin 3 results in decreased expression of BCL2 protein] (PMID 35213076)
- nutlin 3 promotes the reaction [TP53 protein binds to BCL2L1 protein] (PMID 16014563)
- [Dactinomycin co-treated with nutlin 3] results in increased expression of BEX2 mRNA (PMID 38460933)
- [Dactinomycin co-treated with nutlin 3] results in increased expression of BEX4 mRNA (PMID 38460933)
- [Dactinomycin co-treated with nutlin 3] results in increased expression of BIK mRNA (PMID 38460933)
- [Dactinomycin co-treated with nutlin 3] results in increased secretion of BLMH protein (PMID 38460933)
- [Dactinomycin co-treated with nutlin 3] results in increased expression of BLNK mRNA (PMID 38460933)
- [Dactinomycin co-treated with nutlin 3] results in increased secretion of BLVRA protein (PMID 38460933)
- [Dactinomycin co-treated with nutlin 3] results in increased expression of and results in increased secretion of BLVRB protein (PMID 38460933)
- [Dactinomycin co-treated with nutlin 3] results in increased expression of BTBD19 mRNA (PMID 38460933)
- [Dactinomycin co-treated with nutlin 3] results in increased secretion of BTF3L4 protein (PMID 38460933)
- [Dactinomycin co-treated with nutlin 3] results in increased expression of BTG2 mRNA (PMID 38460933)
- [Dactinomycin co-treated with nutlin 3] results in increased expression of BTN3A1 mRNA (PMID 38460933)
- [Dactinomycin co-treated with nutlin 3] results in increased expression of BTN3A3 mRNA (PMID 38460933)
- [Dactinomycin co-treated with nutlin 3] results in increased secretion of C11ORF68 protein (PMID 38460933)
- [Dactinomycin co-treated with nutlin 3] results in increased expression of C11ORF87 mRNA (PMID 38460933)
- [Dactinomycin co-treated with nutlin 3] results in increased expression of C17ORF80 mRNA (PMID 38460933)
- [Dactinomycin co-treated with nutlin 3] results in increased secretion of C1QBP protein (PMID 38460933)
- [Dactinomycin co-treated with nutlin 3] results in increased expression of C1RL mRNA (PMID 38460933)
- [Dactinomycin co-treated with nutlin 3] results in increased expression of C4ORF47 mRNA (PMID 38460933)
- [Dactinomycin co-treated with nutlin 3] results in increased expression of C5AR1 mRNA (PMID 38460933)
- [Dactinomycin co-treated with nutlin 3] results in increased expression of C7ORF57 mRNA (PMID 38460933)
- [Dactinomycin co-treated with nutlin 3] results in increased expression of CALCB mRNA (PMID 38460933)
- [Dactinomycin co-treated with nutlin 3] results in increased expression of CALCOCO1 mRNA (PMID 38460933)
- [Dactinomycin co-treated with nutlin 3] results in increased secretion of CALM3 protein (PMID 38460933)
- [Dactinomycin co-treated with nutlin 3] results in increased expression of CAMK2B mRNA (PMID 38460933)
- [Dactinomycin co-treated with nutlin 3] results in increased secretion of CAND1 protein (PMID 38460933)
- [Dactinomycin co-treated with nutlin 3] results in increased expression of CANT1 protein (PMID 38460933)
- [Dactinomycin co-treated with nutlin 3] results in increased secretion of CAP1 protein (PMID 38460933)
- [Dactinomycin co-treated with nutlin 3] results in increased secretion of CAP2 protein (PMID 38460933)
- [Dactinomycin co-treated with nutlin 3] results in increased expression of and results in increased secretion of CAPG protein (PMID 38460933)
- [Dactinomycin co-treated with nutlin 3] results in increased secretion of CAPN1 protein (PMID 38460933)
- [Dactinomycin co-treated with nutlin 3] results in increased secretion of CAPN2 protein (PMID 38460933)
- [Dactinomycin co-treated with nutlin 3] results in increased secretion of CAPNS1 protein (PMID 38460933)
- [Dactinomycin co-treated with nutlin 3] results in increased secretion of CAPZA2 protein (PMID 38460933)
- [Dactinomycin co-treated with nutlin 3] results in increased secretion of CARHSP1 protein (PMID 38460933)
- [Dactinomycin co-treated with nutlin 3] results in increased expression of CASP10 mRNA (PMID 38460933)
- [nutlin 3 co-treated with Bortezomib] results in increased activity of CASP3 protein (PMID 20850924)
- nutlin 3 results in increased cleavage of and results in increased activity of CASP3 protein (PMID 16014563, 21109480)
- TP53 mutant form inhibits the reaction [nutlin 3 results in increased activity of CASP3 protein] (PMID 22260869)
- [Dactinomycin co-treated with nutlin 3] results in increased expression of CASP4 mRNA (PMID 38460933)
- [Dactinomycin co-treated with nutlin 3] results in increased secretion of CASP7 protein (PMID 38460933)
- TP53 mutant form inhibits the reaction [nutlin 3 results in increased activity of CASP7 protein] (PMID 22260869)
- nutlin 3 results in increased cleavage of and results in increased activity of CASP8 protein (PMID 16014563)
- [nutlin 3 co-treated with Bortezomib] results in increased activity of CASP9 protein (PMID 20850924)
- nutlin 3 results in increased cleavage of and results in increased activity of CASP9 protein (PMID 16014563)
- [Dactinomycin co-treated with nutlin 3] results in increased secretion of CAVIN1 protein (PMID 38460933)
- [Dactinomycin co-treated with nutlin 3] results in increased secretion of CAVIN2 protein (PMID 38460933)
- [Dactinomycin co-treated with nutlin 3] results in increased secretion of CBR1 protein (PMID 38460933)
- [Dactinomycin co-treated with nutlin 3] results in increased expression of CCDC3 mRNA (PMID 38460933)
- [Dactinomycin co-treated with nutlin 3] results in increased secretion of CCDC6 protein (PMID 38460933)
- [Dactinomycin co-treated with nutlin 3] results in increased expression of CCDC60 mRNA (PMID 38460933)
- [Dactinomycin co-treated with nutlin 3] results in increased expression of CCDC63 mRNA (PMID 38460933)
- [Dactinomycin co-treated with nutlin 3] results in increased expression of CCDC69 mRNA (PMID 38460933)
- [Dactinomycin co-treated with nutlin 3] results in increased secretion of CCN3 protein (PMID 38460933)
- [Dactinomycin co-treated with nutlin 3] results in increased expression of CCNG2 mRNA (PMID 38460933)
- [Dactinomycin co-treated with nutlin 3] results in increased secretion of CCNK protein (PMID 38460933)
- [Dactinomycin co-treated with nutlin 3] results in increased expression of CD164L2 mRNA (PMID 38460933)
- [Dactinomycin co-treated with nutlin 3] results in increased expression of CD40 mRNA (PMID 38460933)
- [Dactinomycin co-treated with nutlin 3] results in increased expression of CD79B mRNA (PMID 38460933)
- [Dactinomycin co-treated with nutlin 3] results in increased expression of and results in increased secretion of CD82 protein (PMID 38460933)
- [Dactinomycin co-treated with nutlin 3] results in increased expression of CD82 mRNA (PMID 38460933)
- [Dactinomycin co-treated with nutlin 3] results in increased secretion of CDC42 protein (PMID 38460933)
- [Dactinomycin co-treated with nutlin 3] results in increased expression of CDC42BPG mRNA (PMID 38460933)
- [Dactinomycin co-treated with nutlin 3] results in increased secretion of CDC42EP4 protein (PMID 38460933)
- [Dactinomycin co-treated with nutlin 3] results in increased expression of CDH24 mRNA (PMID 38460933)
- [Dactinomycin co-treated with nutlin 3] results in increased expression of CDH3 mRNA (PMID 38460933)
- [Dactinomycin co-treated with nutlin 3] results in increased secretion of CDH3 protein (PMID 38460933)
- [Dactinomycin co-treated with nutlin 3] results in increased expression of CDIP1 mRNA (PMID 38460933)
- [Dactinomycin co-treated with nutlin 3] results in increased expression of CDK5R2 mRNA (PMID 38460933)
- Cisplatin promotes the reaction [nutlin 3 results in increased expression of CDKN1A mRNA] (PMID 21109480)
- Cisplatin promotes the reaction [nutlin 3 results in increased expression of CDKN1A protein] (PMID 21109480)
- [Dactinomycin co-treated with nutlin 3] results in increased secretion of CDKN1A protein (PMID 38460933)
- nutlin 3 inhibits the reaction [[Ascorbic Acid co-treated with Zinc Acetate co-treated with motexafin gadolinium] results in decreased expression of CDKN1A mRNA] (PMID 20530418)
- nutlin 3 promotes the reaction [Cisplatin results in increased activity of and results in increased expression of CDKN1A protein] (PMID 21624110)
- nutlin 3 promotes the reaction [Doxorubicin results in increased activity of and results in increased expression of CDKN1A protein] (PMID 21624110)
- nutlin 3 promotes the reaction [Methotrexate results in increased activity of and results in increased expression of CDKN1A protein] (PMID 21624110)
- nutlin 3 results in increased activity of and results in increased expression of CDKN1A protein (PMID 21624110)
- PVT1 protein inhibits the reaction [nutlin 3 results in increased expression of CDKN1A protein modified form] (PMID 35213076)
- TP53 affects the reaction [nutlin 3 promotes the reaction [Cisplatin results in increased activity of and results in increased expression of CDKN1A protein]] (PMID 21624110)
- TP53 affects the reaction [nutlin 3 promotes the reaction [Doxorubicin results in increased activity of and results in increased expression of CDKN1A protein]] (PMID 21624110)
- TP53 affects the reaction [nutlin 3 promotes the reaction [Methotrexate results in increased activity of and results in increased expression of CDKN1A protein]] (PMID 21624110)
- TP53 affects the reaction [nutlin 3 results in increased activity of and results in increased expression of CDKN1A protein] (PMID 21624110)
- TP53 protein affects the reaction [nutlin 3 results in increased expression of CDKN1A protein] (PMID 16439685)
- TP53 protein promotes the reaction [nutlin 3 results in increased expression of CDKN1A mRNA] (PMID 21109480)
- TP53 protein promotes the reaction [nutlin 3 results in increased expression of CDKN1A protein] (PMID 21109480)
- [Dactinomycin co-treated with nutlin 3] results in increased expression of CEACAM1 mRNA (PMID 38460933)
- [Dactinomycin co-treated with nutlin 3] results in increased expression of CEP170B mRNA (PMID 38460933)
- [Dactinomycin co-treated with nutlin 3] results in increased expression of CEP170B protein (PMID 38460933)
- [Dactinomycin co-treated with nutlin 3] results in increased expression of and results in increased secretion of CES2 protein (PMID 38460933)
- [Dactinomycin co-treated with nutlin 3] results in increased expression of CFHR3 mRNA (PMID 38460933)
- [Dactinomycin co-treated with nutlin 3] results in increased secretion of CFL1 protein (PMID 38460933)
- [Dactinomycin co-treated with nutlin 3] results in increased secretion of CGB3 protein (PMID 38460933)
- [Dactinomycin co-treated with nutlin 3] results in increased expression of CHAC1 mRNA (PMID 38460933)
- [Dactinomycin co-treated with nutlin 3] results in increased expression of CHCHD7 mRNA (PMID 38460933)
- [Dactinomycin co-treated with nutlin 3] results in increased secretion of CHMP1A protein (PMID 38460933)
- [Dactinomycin co-treated with nutlin 3] results in increased secretion of CHMP4B protein (PMID 38460933)
- [Dactinomycin co-treated with nutlin 3] results in increased secretion of CHORDC1 protein (PMID 38460933)
- [Dactinomycin co-treated with nutlin 3] results in increased expression of CHRNA9 mRNA (PMID 38460933)
- [Dactinomycin co-treated with nutlin 3] results in increased expression of CHST2 mRNA (PMID 38460933)
- [Dactinomycin co-treated with nutlin 3] results in increased secretion of CIAO1 protein (PMID 38460933)
- [Dactinomycin co-treated with nutlin 3] results in increased expression of CIBAR2 mRNA (PMID 38460933)
- [Dactinomycin co-treated with nutlin 3] results in increased expression of CLCA2 mRNA (PMID 38460933)
- [Dactinomycin co-treated with nutlin 3] results in increased secretion of CLIC1 protein (PMID 38460933)
- [Dactinomycin co-treated with nutlin 3] results in increased secretion of CLTA protein (PMID 38460933)
- [Dactinomycin co-treated with nutlin 3] results in increased secretion of CLTC protein (PMID 38460933)
- [Dactinomycin co-treated with nutlin 3] results in increased secretion of CMAS protein (PMID 38460933)
- [Dactinomycin co-treated with nutlin 3] results in increased secretion of CMBL protein (PMID 38460933)
- [Dactinomycin co-treated with nutlin 3] results in increased expression of CNFN mRNA (PMID 38460933)
- [Dactinomycin co-treated with nutlin 3] results in increased expression of CNN1 mRNA (PMID 38460933)
- [Dactinomycin co-treated with nutlin 3] results in increased secretion of CNN2 protein (PMID 38460933)
- [Dactinomycin co-treated with nutlin 3] results in increased expression of COL15A1 mRNA (PMID 38460933)
- [Dactinomycin co-treated with nutlin 3] results in increased expression of and results in increased secretion of COL17A1 protein (PMID 38460933)
- [Dactinomycin co-treated with nutlin 3] results in increased expression of COL17A1 mRNA (PMID 38460933)
- [Dactinomycin co-treated with nutlin 3] results in increased expression of COL9A2 mRNA (PMID 38460933)
- [Dactinomycin co-treated with nutlin 3] results in increased expression of COL9A3 mRNA (PMID 38460933)
- [Dactinomycin co-treated with nutlin 3] results in increased expression of and results in increased secretion of COPG1 protein (PMID 38460933)
- [Dactinomycin co-treated with nutlin 3] results in increased secretion of COPRS protein (PMID 38460933)
- [Dactinomycin co-treated with nutlin 3] results in increased secretion of CORO1B protein (PMID 38460933)
- [Dactinomycin co-treated with nutlin 3] results in increased expression of CORO2A mRNA (PMID 38460933)
- [Dactinomycin co-treated with nutlin 3] results in increased expression of COXFA4L2 mRNA (PMID 38460933)
- [Dactinomycin co-treated with nutlin 3] results in increased secretion of CPA4 protein (PMID 38460933)
- [Dactinomycin co-treated with nutlin 3] results in increased expression of CPE mRNA (PMID 38460933)
- [Dactinomycin co-treated with nutlin 3] results in increased secretion of CPE protein (PMID 38460933)
- [Dactinomycin co-treated with nutlin 3] results in increased expression of CPM mRNA (PMID 38460933)
- [Dactinomycin co-treated with nutlin 3] results in increased expression of CPOX protein (PMID 38460933)
- [Dactinomycin co-treated with nutlin 3] results in increased secretion of CPPED1 protein (PMID 38460933)
- [Dactinomycin co-treated with nutlin 3] results in increased expression of and results in increased secretion of CRABP2 protein (PMID 38460933)
- [Dactinomycin co-treated with nutlin 3] results in increased expression of CRABP2 mRNA (PMID 38460933)
- [Dactinomycin co-treated with nutlin 3] results in increased expression of CRB2 mRNA (PMID 38460933)
- [Dactinomycin co-treated with nutlin 3] results in increased expression of and results in increased secretion of CRIP2 protein (PMID 38460933)
- [Dactinomycin co-treated with nutlin 3] results in increased expression of CRIP2 mRNA (PMID 38460933)
